# rotigotine
Type: synthetic organic, approved drug

Targets:
- D1 receptor [DRD1] (agonist, full agonist; pKi 5.6; human; PMID 1826762)
- D2 receptor [DRD2] (agonist; pKi 10.2; human; PMID 12086487)
- D3 receptor [DRD3] (agonist; pKi 8.4; human; PMID 12086487)
- D4 receptor [DRD4] (agonist; pKi 7.3; human; PMID 8863800)
- D5 receptor [DRD5] (agonist, full agonist; pKi 6.0; human; PMID 1826762)